Curated chemical-gene interactions, Comparative Toxicogenomics Database
Organism: Rattus norvegicus

The compound analog binds to protein:
- Tspo (PMID 16495062)

The compound results in increased expression of mRNA:
- Ugt2b1 (PMID 9176741)

Interactions in context:
- the compound inhibits the reaction [CYP2E1 protein results in increased hydroxylation of Chlorzoxazone] (PMID 21600194)

Compound: Quinolines (MeSH D011804)
